Antigens, Bacterial
Homo sapiens, Comparative Toxicogenomics Database, MeSH D000942

Antigens, Bacterial results in increased expression of mRNA:
- IL10, IL1B, TNF (PMID 30055667)

Antigens, Bacterial results in increased expression of protein:
- IL6 (PMID 28003376)

Antigens, Bacterial results in increased activity of protein:
- TLR5 (PMID 28003376)

Interactions in context:
- Antigens, Bacterial promotes the reaction [tetrabromobisphenol A results in decreased expression of BDNF protein] (PMID 30055667)
- [Pam(3)CSK(4) peptide co-treated with Antigens, Bacterial co-treated with Poly I-C co-treated with Lipopolysaccharides co-treated with FSL-1 lipoprotein, synthetic co-treated with Imiquimod co-treated with Polyribonucleotides co-treated with ProMune] results in increased expression of CXCL10 protein (PMID 28655636)
- Particulate Matter inhibits the reaction [[Pam(3)CSK(4) peptide co-treated with Antigens, Bacterial co-treated with Poly I-C co-treated with Lipopolysaccharides co-treated with FSL-1 lipoprotein, synthetic co-treated with Imiquimod co-treated with Polyribonucleotides co-treated with ProMune] results in increased expression of CXCL10 protein] (PMID 28655636)
- Vehicle Emissions inhibits the reaction [[Pam(3)CSK(4) peptide co-treated with Antigens, Bacterial co-treated with Poly I-C co-treated with Lipopolysaccharides co-treated with FSL-1 lipoprotein, synthetic co-treated with Imiquimod co-treated with Polyribonucleotides co-treated with ProMune] results in increased expression of CXCL10 protein] (PMID 28655636)
- [tetrabromobisphenol A co-treated with Antigens, Bacterial] results in decreased expression of HMOX1 protein (PMID 30055667)
- Antigens, Bacterial promotes the reaction [tetrabromobisphenol A results in increased expression of IL10 protein] (PMID 30055667)
- tetrabromobisphenol A promotes the reaction [Antigens, Bacterial results in increased expression of IL10 protein] (PMID 30055667)
- Antigens, Bacterial results in increased cleavage of and results in increased secretion of IL1B protein (PMID 29960001)
- Apigenin promotes the reaction [Antigens, Bacterial results in increased cleavage of and results in increased secretion of IL1B protein] (PMID 29960001)
- tetrabromobisphenol A inhibits the reaction [Antigens, Bacterial results in increased expression of IL1B protein] (PMID 30055667)
- tyrosyl-valyl-alanyl-aspartic acid fluoromethyl ketone analog inhibits the reaction [Antigens, Bacterial results in increased cleavage of and results in increased secretion of IL1B protein] (PMID 29960001)
- Protein Kinase Inhibitors inhibits the reaction [Antigens, Bacterial results in increased expression of IL6 protein] (PMID 28003376)
- tetrabromobisphenol A promotes the reaction [Antigens, Bacterial results in increased expression of TNF protein] (PMID 30055667)

Effects on cell and tissue processes:
- Antigens, Bacterial results in increased negative regulation of cell population proliferation, in Placenta (PMID 30055667)
- Antigens, Bacterial promotes the reaction [tetrabromobisphenol A results in increased negative regulation of estradiol secretion], in Placenta (PMID 30055667)
- Antigens, Bacterial results in increased nucleotide-binding oligomerization domain containing signaling pathway, in THP-1 Cells (PMID 29960001)
- [tetrabromobisphenol A co-treated with Antigens, Bacterial] results in increased positive regulation of progesterone secretion, in Placenta (PMID 30055667)
- Antigens, Bacterial results in increased positive regulation of prostaglandin secretion, in Placenta (PMID 30055667)
- [Antigens, Bacterial results in increased positive regulation of prostaglandin secretion] which results in increased secretion of 8-epi-prostaglandin F2alpha, in Placenta (PMID 30055667)
- Antigens, Bacterial inhibits the reaction [tetrabromobisphenol A results in increased positive regulation of testosterone secretion], in Placenta (PMID 30055667)
- Antigens, Bacterial results in increased positive regulation of testosterone secretion, in Placenta (PMID 30055667)
